Organism: Thermococcus kodakarensis (strain ATCC BAA-918 / JCM 12380 / KOD1) (Pyrococcus kodakaraensis (strain KOD1))

Member: Probable cobalamin biosynthesis protein CobD, gene cobD (TK0863), UniProt Q5JI24
  Location: Cell membrane; Multi-pass membrane protein
  Function: Converts cobyric acid to cobinamide by the addition of aminopropanol on the F carboxylic group.
  Evidence for the pathway: by sequence model
Member: Probable cobyric acid synthase, gene cobQ (TK0854), UniProt O33475
  Function: Catalyzes amidations at positions B, D, E, and G on adenosylcobyrinic A,C-diamide. NH(2) groups are provided by glutamine, and one molecule of ATP is hydrogenolyzed for each amidation (By similarity).

Sub-pathway: adenosylcobalamin from cob(II)yrinate a,c-diamide
Step 7 of 7: Adenosylcobinamide-GDP ribazoletransferase, gene cobS (TK0857), UniProt Q52454, EC 2.7.8.26
  alpha-ribazole + adenosylcob(III)inamide-GDP = adenosylcob(III)alamin + GMP + H(+) [RHEA:16049]
  alpha-ribazole 5'-phosphate + adenosylcob(III)inamide-GDP = adenosylcob(III)alamin 5'-phosphate + GMP + H(+) [RHEA:23560]
  Cofactors: Mg(2+)
  Location: Cell membrane; Multi-pass membrane protein
  Evidence for the pathway: by sequence model

Pathway: adenosylcobalamin biosynthesis (cofactor biosynthesis) in Thermococcus kodakarensis (strain ATCC BAA-918 / JCM 12380 / KOD1) (Pyrococcus kodakaraensis (strain KOD1)).
